MNXR184261: purine-nucleoside phosphorylase

Reaction: 2-deoxy-alpha-D-ribose 1-phosphate (MNXM1108138) + a purine nucleobase (MNXM79744) = Deoxynucleoside (MNXM734512) + phosphate (MNXM9)
Not balanced or not checked.
EC numbers: 2.4.2.1 (purine-nucleoside phosphorylase)

The same reaction in each source database:
- ModelSEED rxn41819: Phosphate + Deoxynucleoside = deoxyribose-1-phosphate + Purine-Bases
